Reaction: neurotensin-(1-8) + H2O = pyroGlu-Leu-Tyr-Glu-Asn-Lys-Pro + L-arginine
Not balanced or not checked.
Compounds:
- neurotensin-(1-8) (MNXM1094944; chebi:147393), C46H71N13O14, charge 0, SMILES CC(C)C[C@H](NC(=O)[C@@H]1CCC(=O)N1)C(=O)N[C@@H](CC1=CC=C(O)C=C1)C(=O)N[C@@H](CCC(=O)[O-])C(=O)N[C@@H](CC(N)=O)C(=O)N[C@@H](CCCC[NH3+])C(=O)N1CCC[C@H]1C(=O)N[C@@H](CCCNC(N)=[NH2+])C(=O)[O-]
- H2O (WATER; mnx:WATER), H2O, charge 0, SMILES [H]O[H]
- pyroGlu-Leu-Tyr-Glu-Asn-Lys-Pro (MNXM168948; sabiorkM:28690)
- L-arginine (MNXM739527; chebi:32682), C6H15N4O2, charge 1, SMILES NC(=[NH2+])NCCC[C@H]([NH3+])C(=O)[O-]

The same reaction in each source database:
- SABIO-RK: H2O + Neurotensin (1-8) = L-Arginine + pyroGlu-Leu-Tyr-Glu-Asn-Lys-Pro

Names: angiotensin-converting enzyme 2
EC numbers: 3.4.17.23 (angiotensin-converting enzyme 2)
Source identifiers: SABIO-RK 13318
MetaNetX MNXR131941
